Glycolysis in Thermotoga petrophila (strain ATCC BAA-488 / DSM 13995 / JCM 10881 / RKU-1)

Class: Carbohydrate degradation

Sub-pathway: D-glyceraldehyde 3-phosphate and glycerone phosphate from D-glucose
Step 3 of 4: ATP-dependent 6-phosphofructokinase, gene pfkA (Tpet_0715), UniProt A5IKL2, EC 2.7.1.11
  beta-D-fructose 6-phosphate + ATP = beta-D-fructose 1,6-bisphosphate + ADP + H(+) [RHEA:16109]
  Cofactors: Mg(2+)
  Regulation: Allosterically activated by ADP and other diphosphonucleosides, and allosterically inhibited by phosphoenolpyruvate.
  Location: Cytoplasm
  Evidence for the pathway: by sequence model

Sub-pathway: pyruvate from D-glyceraldehyde 3-phosphate
Step 2 of 5: Phosphoglycerate kinase, gene pgk (Tpet_0242), UniProt A5IJ98, EC 2.7.2.3
  (2R)-3-phosphoglycerate + ATP = (2R)-3-phospho-glyceroyl phosphate + ADP [RHEA:14801]
  Location: Cytoplasm
  Evidence for the pathway: by sequence model
Step 3 of 5: Probable 2,3-bisphosphoglycerate-independent phosphoglycerate mutase, gene apgM (Tpet_1062), UniProt A5ILK6, EC 5.4.2.12
  (2R)-2-phosphoglycerate = (2R)-3-phosphoglycerate [RHEA:15901]
  Function: Catalyzes the interconversion of 2-phosphoglycerate and 3-phosphoglycerate.
  Evidence for the pathway: by sequence model
Step 4 of 5: Enolase, gene eno (Tpet_0050), UniProt A5IIQ6, EC 4.2.1.11
  (2R)-2-phosphoglycerate = phosphoenolpyruvate + H2O [RHEA:10164]
  Cofactors: Mg(2+)
  Location: Cytoplasm. Secreted. Cell surface
  Evidence for the pathway: by sequence model
